MNXR163631: 6-methoxy-3-methyl-2-(all-trans-polyprenyl)-1,4-benzoquinol,acceptor:oxygen oxidoreductase (5-hydroxylating)

Reaction: Reduced acceptor + 6-Methoxy-3-methyl-2-all-trans-polyprenyl-1,4-benzoquinol + O2 = 3-Demethylubiquinol + Acceptor + H2O
Not balanced or not checked.
Compounds:
- Reduced acceptor (MNXM1102419; keggC:C00030)
- 6-Methoxy-3-methyl-2-all-trans-polyprenyl-1,4-benzoquinol (MNXM729287; keggC:C19859), C18H26O3, charge 0, SMILES COC1=CC(O)=C(C)C(C/C=C(\C)CCC=C(C)C)=C1O
- O2 (MNXM735438; chebi:15379), O2, charge 0, SMILES O=O
- 3-Demethylubiquinol (MNXM741876; keggC:C21860), C18H26O4, charge 0, SMILES COC1=C(O)C(O)=C(C)C(C/C=C(\C)CCC=C(C)C)=C1O
- Acceptor (MNXM8975; keggC:C00028)
- H2O (WATER; mnx:WATER), H2O, charge 0, SMILES [H]O[H]
EC numbers: 1.14.99.60 (3-demethoxyubiquinol 3-hydroxylase)

The same reaction in each source database:
- KEGG R12067 (6-methoxy-3-methyl-2-(all-trans-polyprenyl)-1,4-benzoquinol,acceptor:oxygen oxidoreductase (5-hydroxylating)): 6-Methoxy-3-methyl-2-all-trans-polyprenyl-1,4-benzoquinol + Reduced acceptor + Oxygen <=> 3-Demethylubiquinol + Acceptor + H2O
